(1R,10aS)-1,4,10,10a-tetrahydrophenazine-1,6-dicarboxylate:oxygen oxidoreductase
KEGG reaction R11490

Equation
(1R,10aS)-1,4,10,10a-Tetrahydrophenazine-1,6-dicarboxylate + Oxygen <=> (5aS)-5,5a-Dihydrophenazine-1,6-dicarboxylate + Hydrogen peroxide

Compounds
  Oxygen (C00007, O2)
  Hydrogen peroxide (C00027, H2O2)
  (1R,10aS)-1,4,10,10a-Tetrahydrophenazine-1,6-dicarboxylate (C21409, C14H12N2O4)
  (5aS)-5,5a-Dihydrophenazine-1,6-dicarboxylate (C21410, C14H10N2O4)

Substrate-product pairs
  (1R,10aS)-1,4,10,10a-Tetrahydrophenazine-1,6-dicarboxylate / (5aS)-5,5a-Dihydrophenazine-1,6-dicarboxylate (RC03451)

Pathways
  Phenazine biosynthesis (map00405)
  Biosynthesis of secondary metabolites (map01110)

Enzymes
  dihydrophenazinedicarboxylate synthase (EC 1.10.3.16)

Orthologs
  dihydrophenazinedicarboxylate synthase (phzG, K20262)

Cross-references
  RHEA: 49895
